A human disease entry

## Genes
* NLRP1 (NLR family pyrin domain containing 1)

## Pathways
* NOD-like receptor signaling pathway (hsa04621)

## Networks
* NLR signaling (nt06521)

The disease described above: NLRP1-associated autoinflammation with arthritis and dyskeratosis
KEGG disease H02588
Also called: Autoinflammation with arthritis and dyskeratosis
Category: Immune system disease

NLRP1-associated autoinflammation with arthritis and dyskeratosis (NAIAD) is an autoinflammatory disease characterized by recurrent fever, arthritis, dyskeratosis, and slight autoimmunity. It has been reported that mutations in NLRP1 cause this disease. NLRP1 plays a key role in the innate immune system by directly assembling into inflammasomes and regulating inflammation.

## Classification
* Human diseases in ICD-11 classification > 04 Diseases of the immune system > Autoinflammatory disorders > 4A60  Monogenic autoinflammatory syndromes
* Pathway-based classification of diseases > Immune system > nt06521  NLR signaling

## Cross-references
* ICD-11: 4A60
* MeSH: D056660
* OMIM: 617388

## References
* Grandemange S et al. A new autoinflammatory and autoimmune syndrome associated with NLRP1 mutations: NAIAD (NLRP1-associated autoinflammation with arthritis and dyskeratosis). Ann Rheum Dis 76:1191-1198 (2017) doi:10.1136/annrheumdis-2016-210021
* Masumoto J et al. Molecular biology of autoinflammatory diseases. Inflamm Regen 41:33 (2021) doi:10.1186/s41232-021-00181-8
